MNXR201468: O-fucosylpeptide 3-beta-N-acetylglucosaminyltransferase

Reaction: UDP + 3-O-(N-acetyl-beta-D-glucosaminyl-(1->3)-alpha-L-fucosyl)-L-threonyl-[EGF-like domain protein] = UDP-N-acetyl-alpha-D-glucosamine + 3-O-(alpha-L-fucosyl)-L-threonyl-[EGF-like domain protein]
Not balanced or not checked.
Compounds:
- UDP (MNXM1102128; chebi:58223), C9H11N2O12P2, charge -3, SMILES O=C1C=CN([C@@H]2O[C@H](COP(=O)([O-])OP(=O)([O-])[O-])[C@@H](O)[C@H]2O)C(=O)N1
- 3-O-(N-acetyl-beta-D-glucosaminyl-(1->3)-alpha-L-fucosyl)-L-threonyl-[EGF-like domain protein] (MNXM1563334; rheaG:17922)
- UDP-N-acetyl-alpha-D-glucosamine (MNXM1104529; chebi:57705), C17H25N3O17P2, charge -2, SMILES CC(=O)N[C@H]1[C@@H](OP(=O)([O-])OP(=O)([O-])OC[C@H]2O[C@@H](N3C=CC(=O)NC3=O)[C@H](O)[C@@H]2O)O[C@H](CO)[C@@H](O)[C@@H]1O
- 3-O-(alpha-L-fucosyl)-L-threonyl-[EGF-like domain protein] (MNXM1563335; rheaG:17923)
EC numbers: 2.4.1.222 (O-fucosylpeptide 3-beta-N-acetylglucosaminyltransferase)

The same reaction in each source database:
- Rhea 70531: 3-O-(alpha-L-fucosyl)-L-threonyl-[EGF-like domain protein] + UDP-N-acetyl-alpha-D-glucosamine = 3-O-(N-acetyl-beta-D-glucosaminyl-(1->3)-alpha-L-fucosyl)-L-threonyl-[EGF-like domain protein] + UDP + H(+)
